ATAs and topo I: Reinforcement of pathological functions
Classical Disease-Specific Autoantibodies in Systemic Sclerosis: Clinical Features, Gene Susceptibility, and Disease Stratification. Changyi Yang, et al. Front Med (Lausanne). 2020;7:587773. PMC7710911, Figure 3

ATAs and topo I: Reinforcement of pathological functions. (A) The combination of TOPO I and fibroblasts could be suppressed by using brefeldin A, and oxidized TOPO I may have increased the antigenicity. The potential intracellular signaling pathway stimulated by TOPO I was the phosphorylation of phospholipase Cγ1, c-Raf, ERK-1/2, and p38 MAPK, which stimulated the migration of fibroblast. Cytokine-like effects of TOPO I in the pathway could be inhibited by CCL21. (B) TOPO I bound to HS proteoglycans on the fibroblast surface, as well as the accumulation of TOPO I on cell surfaces by ATAs could contribute to the initiation of an inflammatory cascade stimulating the fibrosis. The effect could be inhibited by heparin through the interference with TOPO I binding and the consequent accumulation of TOPO I-ATA ICs could be restrained with decreased monocyte adhesion, proinflammatory factors, and fibrosis.

Possible Mus musculus genes, matched automatically to the figure's text: Ccl12, Ccr7, Apk
